Curated chemical-gene interactions, Comparative Toxicogenomics Database
Organism: Homo sapiens

The compound results in increased expression of protein:
- CSNK1D, CSNK1E (PMID 16027726)

The compound affects the expression of protein:
- MDM2, TP53 (PMID 16027726)

Interactions in context:
- the compound results in increased cleavage of and results in increased activity of CASP3 protein (PMID 16027726)
- [the compound results in decreased activity of CSNK1A1 protein] inhibits the reaction [mono-(2-ethylhexyl)phthalate results in increased phosphorylation of CELSR2 protein] (PMID 16484285)

Compound: IC 261 (MeSH C411652)
